Toll-like receptor-signaling pathway during pulmonary infections
The Role of Innate Immunity in Pulmonary Infections. Huihui Zhang, et al. Biomed Res Int. 2021;2021:6646071. PMC7847335, F1

Overview of the Toll-like receptor-signaling pathway during pulmonary infections. Plasma membrane-bound TLRs (TLR1, 2, 4, 5, 6) and endosome membrane-bound TLRs (TLR9) recognize bacteria in the lungs. After bacterial recognition, TLR2 with TLR1 or TLR6 and TLR4 (in association with MD-2 and CD14) recruit TIRAP and MyD88, whereas TLR5 and TLR9 recruit MyD88. TLRs activate IRAK, followed by recruitment of TRAF6, eventually leading to activation of NF-κB and MAPKs to the nucleus and the expression of inflammatory cytokines. However, in inflammatory monocytes infected with viruses, TLR2 is activated within the endosome, followed by induction of type I IFN via unique MyD88-dependent activation of IRF3 and IRF7. In addition, TLR4 also recruits the adaptor TRIF and activates TRAF3-TBK1-IRF3 axis to produce type I IFN. TLR: Toll-like receptor; MyD88: myeloid differential protein-88; TIRAP: Toll-IL-1R domain-containing adapter protein; IRAK: IL-1 receptor-associated kinase; TRAF6: tumor necrosis factor receptor-associated factor 6; NF-κB: nuclear factor-κB; MAPKs : mitogen-activated protein kinases; TRIF: TIR domain-containing adapter inducing IFN-β; IRF: IFN regulatory factor; TRAM: TRIF-related adapter molecule; ssRNA: single-stranded RNA; dsRNA: double-stranded RNA; A. baumannii: Acinetobacter baumannii; E. coli: Escherichia coli; K. pneumoniae: Klebsiella pneumoniae; L. pneumophila: Legionella pneumophila; H. influenzae: Haemophilus influenzae; M. tuberculosis: Mycobacterium tuberculosis; P. aeruginosa: Pseudomonas aeruginosa; S. pneumoniae: Streptococcus pneumoniae; B. melitensis: Brucella melitensis; S. enterica: Salmonella enterica.

Candidate Homo sapiens genes, from OCR of the figure and alias matching: IK, IL16, TIRAP, TLR2, TLR4
